MNXR171661: reaction in the MetaNetX namespace

Reaction: a cytidine in tRNA (MNXM1090685) + S-adenosyl-L-methionine (MNXM1363767) = a 5-methylcytidine in tRNA (MNXM1091168) + S-adenosyl-L-homocysteine (MNXM1102167)
Not balanced or not checked.
Compounds:
- a cytidine in tRNA (MNXM1090685; rheaG:13670)
- S-adenosyl-L-methionine (MNXM1363767; chebi:59789), C15H23N6O5S, charge 1, SMILES C[S+](CC[C@H]([NH3+])C(=O)[O-])C[C@H]1O[C@@H](N2C=NC3=C2N=CN=C3N)[C@H](O)[C@@H]1O
- a 5-methylcytidine in tRNA (MNXM1091168; rheaG:15827)
- S-adenosyl-L-homocysteine (MNXM1102167; chebi:57856), C14H20N6O5S, charge 0, SMILES NC1=NC=NC2=C1N=CN2[C@@H]1O[C@H](CSCC[C@H]([NH3+])C(=O)[O-])[C@@H](O)[C@H]1O

The same reaction in each source database:
- Rhea 61468: a cytidine in tRNA + S-adenosyl-L-methionine = a 5-methylcytidine in tRNA + S-adenosyl-L-homocysteine + H(+)
